RHEA:23980: cyclomaltodextrinase

Enzyme classification: EC 3.2.1.54, cyclomaltodextrinase
Equation: cyclomaltodextrin + H2O = linear maltodextrin
Left side:
- cyclomaltodextrin: POLYMER:14584; formula C18H30O15(C6H10O5)n-3, charge (0)(0)n-3; polymer of CHEBI:17623
- H2O [water]: CHEBI:15377; formula H2O, charge 0; SMILES O
Right side:
- linear maltodextrin: POLYMER:14707; formula H2O(C6H10O5)n, charge (0)(0)n; polymer of CHEBI:18398
Status: approved, chemically balanced.
Gene Ontology function: GO:0047798 cyclomaltodextrinase activity
Cross-references: MetaCyc CYCLOMALTODEXTRINASE-RXN; KEGG R03122; KEGG R06160

Enzymes curated in Swiss-Prot (6 proteins, 6 organisms):
- Bacillus sp: CDI5, Cyclomaltodextrinase (Q59226; physiological direction left-to-right; experimental; PMID:10620329, PMID:11923309, PMID:16536613, PMID:9606956)
- Geobacillus thermopakistaniensis: T260_08735, Cyclomaltodextrinase (A0A7U9P668; physiological direction left-to-right; experimental; PMID:31212108)
- Thermotoga maritima (strain ATCC 43589 / DSM 3109 / JCM 10099 / NBRC 100826 / MSB8): aglB, Cyclomaltodextrinase (Q9X2F4; experimental; PMID:12127967)
- Thermotoga neapolitana: aglB, Cyclomaltodextrinase (O86959; experimental; PMID:14593917)
- Lysinibacillus sphaericus (Bacillus sphaericus): Cyclomaltodextrinase (Q08341)
- Thermoanaerobacter pseudethanolicus (strain ATCC 33223 / 39E) (Clostridium thermohydrosulfuricum): Teth39_0676, Cyclomaltodextrinase (P29964)

Literature: PMID:4922856, PMID:14593917, PMID:12127967
